MNXR168083: reaction in the MetaNetX namespace

Reaction: 3-oxohexadecanoyl-[ACP] (MNXM1091259) + NADPH (MNXM738702) = (3R)-hydroxyhexadecanoyl-[ACP] (MNXM1091260) + NADP(+) (MNXM5)
Not balanced or not checked.
Compounds:
- 3-oxohexadecanoyl-[ACP] (MNXM1091259; rheaG:9649)
- NADPH (MNXM738702; chebi:57783), C21H26N7O17P3, charge -4, SMILES NC(=O)C1=CN([C@@H]2O[C@H](COP(=O)([O-])OP(=O)([O-])OC[C@H]3O[C@@H](N4C=NC5=C4N=CN=C5N)[C@H](OP(=O)([O-])[O-])[C@@H]3O)[C@@H](O)[C@H]2O)C=CC1
- (3R)-hydroxyhexadecanoyl-[ACP] (MNXM1091260; rheaG:9650)
- NADP(+) (MNXM5; chebi:58349), C21H25N7O17P3, charge -3, SMILES NC(=O)C1=CC=C[N+]([C@@H]2O[C@H](COP(=O)([O-])OP(=O)([O-])OC[C@H]3O[C@@H](N4C=NC5=C4N=CN=C5N)[C@H](OP(=O)([O-])[O-])[C@@H]3O)[C@@H](O)[C@H]2O)=C1

The same reaction in each source database:
- Rhea 41904: 3-oxohexadecanoyl-[ACP] + NADPH + H(+) = (3R)-hydroxyhexadecanoyl-[ACP] + NADP(+)
